Curated chemical-gene interactions, Comparative Toxicogenomics Database
Organism: Mus musculus

Effects on cell and tissue processes:
- the compound results in increased positive regulation of cytosolic calcium ion concentration, in Olfactory Pathways, Ganglia, Sensory, Neurons (PMID 29347925)
- the compound results in increased positive regulation of sensory perception of bitter taste (PMID 29347925)

Compound: 6-methyl-2-thiouracil (MeSH C000599236)
